menaquinol-10 biosynthesis

Source: MetaCyc pathway diagram

Identifier: PWY-5890

Processes:
1. all-trans-decaprenyl diphosphate + 2-carboxy-1,4-naphthoquinol + H+ => CO2 + DMKH2-10 + diphosphate
2. SAM + DMKH2-10 => H+ + SAH + menaquinol-10
